TAF6: innate immunity interactions
Curated in InnateDB. Organism: Homo sapiens.

APP physically associates with TAF6 (physical association; TAF6 RNA). protein array, PMID 21832049
NR3C1 physically associates with TAF6 mRNA (physical association; TAF6 RNA). anti bait coimmunoprecipitation, epithelial cell, bronchial epithelial cell line, PMID 21148795